sintGEM: Valine, leucine and isoleucine biosynthesis
Organism: Sungouiella intermedia
21 reactions and 9 genes.

1. 2-oxo-4-methyl-3-carboxypentanoate decarboxylation (r_0029), EC 2.6.1.42
   (2S)-2-isopropyl-3-oxosuccinate + H+ → 4-methyl-2-oxopentanoate + CO2  (cytoplasm)
   Genes: YHR208W

2. leucine transaminase (r_0699), EC 2.6.1.42
   2-oxoglutarate + L-leucine ⇌ 4-methyl-2-oxopentanoate + L-glutamate  (cytoplasm)
   Genes: YHR208W
   Evidence: PMID 9748245

3. isoleucine transaminase (r_0663), EC 2.6.1.42
   2-oxoglutarate + L-isoleucine ⇌ (S)-3-methyl-2-oxopentanoate + L-glutamate  (cytoplasm)
   Genes: YHR208W
   Evidence: PMID 8798704

4. valine transaminase (r_1087), EC 2.6.1.42
   2-oxoglutarate + L-valine ⇌ 3-methyl-2-oxobutanoate + L-glutamate  (cytoplasm)
   Genes: YHR208W
   Evidence: PMID 9748245

5. 2-isopropylmalate synthase (r_0024), EC 2.3.3.13
   3-methyl-2-oxobutanoate + acetyl-CoA + H2O → 2-isopropylmalate + CoA + H+  (cytoplasm)
   Genes: YNL104C or YNL104C
   Evidence: PMID 6090272

6. 2-isopropylmalate hydratase (r_0023), EC 4.2.1.33
   2-isopropylmaleic acid + H2O ⇌ 2-isopropylmalate  (cytoplasm)
   Genes: YGL009C
   Evidence: PMID 3071717

7. 2-oxo-4-methyl-3-carboxypentanoate decarboxylation (r_0030), EC 2.6.1.42
   (2S)-2-isopropyl-3-oxosuccinate + H+ → 4-methyl-2-oxopentanoate + CO2  (mitochondrion)
   Genes: YHR208W

8. leucine transaminase (r_0700), EC 2.6.1.42
   2-oxoglutarate + L-leucine ⇌ 4-methyl-2-oxopentanoate + L-glutamate  (mitochondrion)
   Genes: YHR208W
   Evidence: PMID 8798704

9. isoleucine transaminase (r_0664), EC 2.6.1.42
   2-oxoglutarate + L-isoleucine ⇌ (S)-3-methyl-2-oxopentanoate + L-glutamate  (mitochondrion)
   Genes: YHR208W
   Evidence: PMID 8798704

10. valine transaminase, mitochondiral (r_1088), EC 2.6.1.42
   2-oxoglutarate + L-valine ⇌ 3-methyl-2-oxobutanoate + L-glutamate  (mitochondrion)
   Genes: YHR208W
   Evidence: PMID 9748245

11. 2-isopropylmalate synthase (r_0025), EC 2.3.3.13
   3-methyl-2-oxobutanoate + acetyl-CoA + H2O → 2-isopropylmalate + CoA + H+  (mitochondrion)
   Genes: YNL104C or YNL104C
   Evidence: PMID 6090272

12. 3-isopropylmalate dehydratase (r_0060), EC 4.2.1.33
   (2R,3S)-3-isopropylmalate ⇌ 2-isopropylmaleic acid + H2O  (cytoplasm)
   Genes: YGL009C
   Evidence: PMID 3071717

13. acetolactate synthase (r_0097), EC 2.2.1.6
   H+ + 2 pyruvate → 2-acetyllactic acid + CO2  (mitochondrion)
   Genes: (YCL009C and YMR108W) or YMR108W
   Evidence: PMID 8972574

14. acetohydroxy acid isomeroreductase (r_0096), EC 1.1.1.86
   2-acetyllactic acid + H+ + NADPH → (R)-2,3-dihydroxy-3-methylbutanoate + NADP(+)  (mitochondrion)
   Genes: YLR355C
   Evidence: PMID 8972574

15. dihydroxy-acid dehydratase (2,3-dihydroxy-3-methylbutanoate) (r_0352), EC 4.2.1.9
   (R)-2,3-dihydroxy-3-methylbutanoate → 3-methyl-2-oxobutanoate + H2O  (mitochondrion)
   Genes: YJR016C
   Evidence: PMID 14576278

16. L-serine deaminase (r_0689), EC 4.3.1.17, 4.3.1.19
   L-serine → ammonium + pyruvate  (cytoplasm)
   Genes: YCL064C or YCL064C
   Evidence: PMID 2194168

17. L-threonine deaminase (r_0692), EC 4.3.1.17, 4.3.1.19
   L-threonine → 2-oxobutanoate + ammonium  (cytoplasm)
   Genes: YCL064C or YCL064C
   Evidence: PMID 1628804

18. L-threonine deaminase (r_0693), EC 4.3.1.19
   L-threonine → 2-oxobutanoate + ammonium  (mitochondrion)
   Genes: YER086W
   Evidence: PMID 3289762

19. 2-aceto-2-hydroxybutanoate synthase (r_0016), EC 2.2.1.6
   2-oxobutanoate + H+ + pyruvate → (S)-2-acetyl-2-hydroxybutanoate + CO2  (mitochondrion)
   Genes: (YCL009C and YMR108W) or YMR108W
   Evidence: PMID 8972574

20. ketol-acid reductoisomerase (2-aceto-2-hydroxybutanoate) (r_0669), EC 1.1.1.86
   (S)-2-acetyl-2-hydroxybutanoate + H+ + NADPH → (2R,3R)-2,3-dihydroxy-3-methylpentanoate + NADP(+)  (mitochondrion)
   Genes: YLR355C
   Evidence: PMID 3027658

21. dihydroxy-acid dehydratase (2,3-dihydroxy-3-methylpentanoate) (r_0353), EC 4.2.1.9
   (2R,3R)-2,3-dihydroxy-3-methylpentanoate → (S)-3-methyl-2-oxopentanoate + H2O  (mitochondrion)
   Genes: YJR016C
   Evidence: PMID 14576278